2-deoxy-D-ribose 5-phosphate(2-) (Homo sapiens): relations recorded in Recon X
The pairs below are inferred automatically from reactions and complexes. Any citations are for those, not for the pair itself.

2-deoxy-D-ribose 5-phosphate(2-) is produced from 2-deoxy-D-ribofuranose 1-phosphate(2-) [PMID 3023765]; 2-deoxy-D-ribose [PMID 9693094].
2-deoxy-D-ribose 5-phosphate(2-) is used to produce 2-deoxy-D-ribofuranose 1-phosphate(2-) [PMID 3023765]; acetaldehyde [PMID 25229427]; glyceraldehyde 3-phosphate(2-).